4-amino-5-hydroxymethyl-2-methylpyrimidine-pyrophosphate (cpd29950) in ModelSEED biochemistry

Formed in:
- ATP + hydroxymethylpyrimidine phosphate <=> ADP + 4-amino-5-hydroxymethyl-2-methylpyrimidine-pyrophosphate (rxn32320, EC 2.7.4.7)
Consumed in:
- H+ + 4-Methyl-5--2-phosphoethyl-thiazole + 4-amino-5-hydroxymethyl-2-methylpyrimidine-pyrophosphate <=> PPi + Thiamine phosphate (rxn32181, EC 2.5.1.3)